Acetyl-CoA biosynthesis in Treponema pallidum (strain DSM 117211 / Nichols)

Class: Metabolic intermediate biosynthesis

Sub-pathway: acetyl-CoA from acetate
Step 1 of 2: Acetate kinase, gene ackA (TP_0476), UniProt O83489, EC 2.7.2.1
  acetate + ATP = acetyl phosphate + ADP [RHEA:11352]
  Cofactors: Mg(2+), Mn(2+)
  Location: Cytoplasm
  Function: Catalyzes the formation of acetyl phosphate from acetate and ATP. Can also catalyze the reverse reaction.
  Evidence for the pathway: by sequence model
Step 2 of 2: Phosphate acetyltransferase, gene pta (TP_0094), UniProt O83132, EC 2.3.1.8
  acetyl-CoA + phosphate = acetyl phosphate + CoA [RHEA:19521]
  Location: Cytoplasm
